GPX6, glutathione peroxidase 6 (Arabidopsis thaliana)
=====================================================

Lipid-related gene in the LIPID MAPS Proteome Database (LMP011013). Gene ID 826765. UniProt O48646.

Synonyms: ATGPX6; glutathione peroxidase 6; GPX6; LSC803; PHGPX; T5C23.30; T5C23_30
Alternate names: glutathione peroxidase 6
EC Number: 1.11.1.12
Summary: Encodes glutathione peroxidase.
Catalytic Activity: 2 glutathione + a lipid hydroperoxide = glutathione disulfide + lipid + 2 H(2)O.
Function: Protects cells and enzymes from oxidative damage, by catalyzing the reduction of hydrogen peroxide, lipid peroxides and organic hydroperoxide, by glutathione. {ECO:0000250}.
Induction: By salt stress, osmotic stress, cold treatment, and metals. Up-regulated by salicylic acid (SA), jasmonic acid (JA), abscisic acid (ABA) and auxin. {ECO:0000269 PubMed:14617062, ECO:0000269 PubMed:9511228, ECO:0000269 Ref.1}.
Similarity: Belongs to the glutathione peroxidase family. {ECO:0000305}.
Subcellular Location: Mitochondrion {ECO:0000305}.
Tissue Specificity: Expressed at a low but detectable level in leaves, stems, and flowers, but at a higher level in siliques and even higher in roots. Predominantly expressed in seeds. {ECO:0000269 PubMed:14617062, ECO:0000269 Ref.1}.
KEGG pathways: Arachidonic acid metabolism; Glutathione metabolism
Reactome pathways: Synthesis of 12-eicosatetraenoic acid derivatives; Synthesis of 5-eicosatetraenoic acids
GO function: glutathione peroxidase activity (ISS); phospholipid-hydroperoxide glutathione peroxidase activity (IEA)
GO process: response to cadmium ion (IEP); response to oxidative stress (IEA); response to salt stress (IEP)
GO component: apoplast (IDA); chloroplast (IDA); cytosol (IDA); mitochondrion (IDA); plasma membrane (IDA)
Domains: Glutathione peroxidase; Glutathione peroxidase active site; Glutathione peroxidase conserved site; Thioredoxin-like fold